JAK/STAT signaling pathway and SARS-CoV
Mechanisms of Severe Acute Respiratory Syndrome Pathogenesis and Innate Immunomodulation. Matthew Frieman, et al. Microbiol Mol Biol Rev. 2008 Dec;72(4):672-685. PMC2593566, F3

The JAK/STAT signaling pathway and SARS-CoV. The JAK/STAT pathway responds to type I IFN secreted from neighboring cells. The IFN-α/β receptor binds to either IFN-α or -β and signals to the Jak1 or TYK1 kinase. These kinases phosphorylate both STAT1 and STAT2. This phosphorylation induces the complex formation of STAT1/STAT2/IRF9 (the ISGF3 complex) and targets the complex to the nucleus with the help of the import factors KPNA1 (Kα1) and KPNB1 (Kβ1). Once in the nucleus, the complex turns on genes containing an ISRE in their promoter. SARS-CoV proteins have been shown to affect this pathway. NSP1 reduces the levels of Jak1 in the cytoplasm and affects it kinase activity. ORF6 blocks the nuclear import of ISGF3 by reducing the free Kβ1 in the cytoplasm and retaining it on the ER/Golgi membrane.

Possible Homo sapiens genes, matched automatically to the figure's text: JAK1, IRF9, STAT2, STAT1
